Pathway figure: Cancer cells use glucose-derived metabolites for biosynthesis to support uncontrolled cell proliferation
Paper: Bioactive lipids in cancer stem cells. Romana-Rea Begicevic, et al. World J Stem Cells. 2019 Sep 26;11(9):693-704. PMC6789187, F1
Text mining of the figure suggests these Homo sapiens genes: ACLY

Caption: Cancer cells use glucose-derived metabolites for biosynthesis to support uncontrolled cell proliferation. Intermediates such as glucose-6-phosphate enter the pentose phosphate pathway and pyruvate is converted to lactate. Cancer stem cells are quiescent by contrast and use glucose-derived pyruvate for mitochondrial metabolism. The reason behind this metabolic shift is unclear. We propose that it is used for the synthesis of bioactive signalling molecules. TCA: Tricarboxylic acid cycle.
